Organism: Lacticaseibacillus casei (strain BL23) (Lactobacillus casei)

Sub-pathway: D-galactose 6-phosphate and beta-D-glucose from lactose 6-phosphate
Step 1 of 1: 6-phospho-beta-galactosidase, gene lacG (LCABL_07280), UniProt B3W7I3, EC 3.2.1.85
  a 6-phospho-beta-D-galactoside + H2O = D-galactose 6-phosphate + an alcohol [RHEA:24568]
  Evidence for the pathway: by sequence model

Pathway: lactose degradation (carbohydrate metabolism) in Lacticaseibacillus casei (strain BL23) (Lactobacillus casei).
